Ortholog: ATP-dependent RNA helicase RhlB
KEGG ortholog K03732
Symbol: rhlB
EC: 5.6.2.7

## Pathways
* RNA degradation (map03018)

## Functional classification
* KEGG Orthology (KO) > Brite Hierarchies > Protein families: genetic information processing > Messenger RNA biogenesis
* Enzymes > 5. Isomerases > 5.6  Isomerases altering macromolecular conformation > 5.6.2  Enzymes altering nucleic acid conformation > 5.6.2.7  DEAD-box RNA helicase
* Messenger RNA biogenesis > Prokaryotic type > Bacterial mRNA degradation factors > RNA degradosome components > Helicases

## Genes in model organisms
* Escherichia coli K-12 MG1655: rhlB
* Pseudomonas aeruginosa PAO1: rhl

## Cross-references
* COG: COG0513
* GO: 0003724

## References
* Carpousis AJ. The RNA degradosome of Escherichia coli: an mRNA-degrading machine assembled on RNase E. Annu Rev Microbiol 61:71-87 (2007) doi:10.1146/annurev.micro.61.080706.093440
* Marcaida MJ et al. The RNA degradosome: life in the fast lane of adaptive molecular evolution. Trends Biochem Sci 31:359-65 (2006) doi:10.1016/j.tibs.2006.05.005
* Piquet-Pellorce C and Dy M. Effect of lipopolysaccharides on histamine synthesis by hematopoietic cells. Cell Immunol 135:360-71 (1991) PMID:1645229
